GPX3 (Homo sapiens): relations recorded in Recon X
Pathway Commons derived these pairs by rule from the database's reactions. Any PMIDs belong to those reactions, and may not test the pair.

GPX3 catalyses a step that follows the step catalysed by AOC1 [PMID 3619451, 3668526, 3693360, 7040832, 8144586, 9639555 and 4 more]; LPO [PMID 3619451, 9665099, 10600166, 10753880, 11013238]; RPIA [PMID 3619451, 6403048, 12072962, 15795708, 17006978]; SLC7A9 [PMID 3619451, 11076394, 11076396, 14579113]; SOD3 [PMID 3476950, 3619451, 3668526, 3693360, 6961438, 7172448 and 6 more].
GPX3 catalyses a step that precedes the step catalysed by LPO [PMID 3619451, 9665099, 10600166, 10753880, 11013238]; RPIA [PMID 3619451, 6403048, 12072962, 15795708, 17006978]; SLC7A9 [PMID 3619451, 11076394, 11076396, 14579113].
GPX3 controls consumption of (5Z,9E,14Z)-(8xi,11R,12S)-11,12-epoxy-8-hydroxyicosa-5,9,14-trienoate [PMID 2377602, 3942774, 9837935, 10224163]; glutathionate(1-) [PMID 3619451, 3668526]; glutathione disulfide(2-) [PMID 3619451]; hydrogen peroxide [PMID 3619451, 3668526, 3693360, 9639555, 18936159, 19219623].
GPX3 controls production of (5Z,9E,14Z)-(8xi,11R,12S)-11,12-epoxy-8-hydroxyicosa-5,9,14-trienoate [PMID 2377602, 3942774, 9837935, 10224163]; glutathionate(1-) [PMID 3619451]; glutathione disulfide(2-) [PMID 3619451, 3668526, 3693360, 9639555, 18936159, 19219623]; hydrogen peroxide [PMID 3619451].